Organism: Methylibium petroleiphilum (strain ATCC BAA-1232 / LMG 22953 / PM1)

Member: Glycerol-3-phosphate dehydrogenase [NAD(P)+], gene gpsA (Mpe_A0717), UniProt A2SDP0, EC 1.1.1.94
  dihydroxyacetone phosphate + NADH + H(+) => sn-glycerol 3-phosphate + NAD(+) [RHEA:11092]
  dihydroxyacetone phosphate + NADPH + H(+) => sn-glycerol 3-phosphate + NADP(+) [RHEA:11096]
  Location: Cytoplasm
  Evidence for the pathway: by sequence model

Pathway: glycerophospholipid metabolism (membrane lipid metabolism) in Methylibium petroleiphilum (strain ATCC BAA-1232 / LMG 22953 / PM1).
